Mechanism of fermented feed inhibiting egg yolk off-odor
Influence of fermented feed on lipid composition and volatile flavor profile of duck eggs: Insights from multi-omics analysis. Qishan Dong, et al. Food Chem X. 2025 May;28(NA). PMC12143647, F5

Potential mechanism of fermented feed inhibiting egg yolk off-odor. The numbers represent the KEGG ID of each compound. For visual representation of the linoleic acid metabolic pathway, refer to the KEGG Pathway Map (Help) (genome.jp). Additional instructions are provided in the figure caption
